Curated chemical-gene interactions, Comparative Toxicogenomics Database
Organism: Dreissena polymorpha

Effects on cell and tissue processes:
- the compound results in decreased xenobiotic transmembrane transport, in Gills (PMID 26929997)
- [the compound results in decreased xenobiotic transmembrane transport] which results in decreased export of calcein AM, in Gills (PMID 26929997)

Compound: musk xylene (MeSH C031447)
